The Cytotoxin-associated Gene Product (CagA) Family (TC 9.B.101)

Transporter Classification Database family. Class 9: Incompletely Characterized Transport Systems; subclass 9.B: Putative transport proteins.

Sequence analyses of the virulence determinant CagA revealed three main groups strikingly similar to the three groups of VacA sequences (see TC family 1.C.9). Thus, positive selection has shaped the phylogenetic structure of VacA and CagA, and each of these virulence determinants has evolved separately from the core genome. CagA may also be related to members of the Bacillus thuringiensis Vegetative Insecticidal Protein-3 (Vip3) Family (e.g., 1.C.105.2.2). Hydrogen oxidation provides an alternative high-energy substrate for some pathogens. Wang et al. 2016 demonstrated roles of H2 oxidation in energizing transport of CagA, a carcinogenic toxin.